Modelling Sarcoplasmic Reticulum Calcium APTase and its Regulation in Cardiac Myocytes (CellML model, repository ModelEngineering/ExplorerSB)

Publication: PMID 19414452

This CellML model runs in PCenv, and OpenCell to recreate the published results, but not COR because of the presence of the modulo operator. This model describes the SERCA pump coupled to a reduced cardiac myocyte, and is based on the original matlab code dy_reduced_myocyte. It describes the short action potential, another version describes the long AP.
ABSTRACT: When developing large-scale mathematical models of physiology, some reduction in complexity is necessarily required to maintain computational efficiency. A prime example of such an intricate cell is the cardiac myocyte. For the predictive power of the cardiomyocyte models, it is vital to accurately describe the calcium transport mechanisms, since they essentially link the electrical activation to contractility. The removal of calcium from the cytoplasm takes place mainly by the Na(+)/Ca(2+) exchanger, and the sarcoplasmic reticulum Ca(2+) ATPase (SERCA). In the present study, we review the properties of SERCA, its frequency-dependent and beta-adrenergic regulation, and the approaches of mathematical modelling that have been used to investigate its function. Furthermore, we present novel theoretical considerations that might prove useful for the elucidation of the role of SERCA in cardiac function, achieving a reduction in model complexity, but at the same time retaining the central aspects of its function. Our results indicate that to faithfully predict the physiological properties of SERCA, we should take into account the calcium-buffering effect and reversible function of the pump. This 'uncomplicated' modelling approach could be useful to other similar transport mechanisms as well.
The original paper reference is cited below:
Modelling Sarcoplasmic Reticulum Calcium APTase and its Regulation in Cardiac Myocytes, Jussi T. Koivumaki, Jouni Takalo, Topi Korhonen, Pasi Tavi, Matti Weckstrom, 2009, Phil. Trans. R. Soc. A, volume 367, 2181-2202. PubMed ID: 19414452

Component environment
  t_modulo = rem(time, 1000)
Component general_parameters
  values: Acap = 0.0001534 cm2, V_myo = 2.584e-05 uL, C_m = 1 uF per cm2, F = 96.5 C per mmole, T = 298 kelvin, R = 8.314 J per K per mol, CaM_tot = 24 uM, Km_CaM = 2.38 uM, Ca_o = 1000 uM, Na_o = 140000 uM, Ca_NSR = 760 uM, J_leak = 0.0003 uM per msec
Component action_potential
  values: t1 = 0.5 msec, t2 = 8 msec, p = 2, A = 150 mV, rest = -80 mV
  V = rest + A * (1 - exp((-t_modulo) / t1))^p * exp((-t_modulo) / t2)
Component calcium_input
  values: Ca_tau1 = 1.5 msec, Ca_tau2 = 14 msec, Ca_pow = 2, Ca_amp = 2.9 uM per msec
  tcalcium = {0 if t_modulo - 1.2 <= 0; otherwise t_modulo - 1.2}
  Ca_input = Ca_amp * (1 - exp((-tcalcium) / Ca_tau1))^Ca_pow * exp((-tcalcium) / Ca_tau2)
Component NCX_current
  values: Na_i = 14000 uM, KmNa = 87500 uM, KmCa = 1380 uM, ksat = 0.1, eta = 0.35
  kNaCa = 125 * 2.5
  INaCa = kNaCa / ((KmNa^3 + Na_o^3) * (KmCa + Ca_o) * (1 + ksat * exp((eta - 1) * V * F / (R * T)))) * (exp(eta * V * F / (R * T)) * Na_i^3 * Ca_o - exp((eta - 1) * V * F / (R * T)) * Na_o^3 * Ca_cyt)
Component serca_parameters
  values: SERCA_TOT = 47 uM, CaMKII_reg = 0.1, PKA_reg = 0.1, PSR = 1, Kmf_PLBKO = 0.15 uM, Kmf_PLB = 0.15 uM, Kmr_PLBKO = 2500 uM, Kmr_PLB = 1110 uM, PLB_tot = 1 uM, kplb_pos = 1 per msec, kplb_neg = 6.8 per msec
  EC_50_fwd = (Kmf_PLBKO + Kmf_PLB * PSR * PLB_dephosph / 1) * (1 + 0.27 * CaMKII_reg)
  EC_50_rev = Kmr_PLBKO - Kmr_PLB * PSR * PLB_dephosph / 1
Component transition_parameters
  values: br_serca_sr = 0.00625 per msec
  br_cyt_serca = 1000 * br_serca_sr
  k_cyt_serca = br_cyt_serca * (1 + 0.7 * CaMKII_reg)
  k_serca_cyt = EC_50_fwd^2 * br_cyt_serca
  k_serca_sr = br_serca_sr * (1 + 0.7 * CaMKII_reg)
  k_sr_serca = br_serca_sr / EC_50_rev^2
Component calcium_fluxes
  J_cyt_serca = k_cyt_serca * Ca_cyt^2 * (SERCA_TOT - Ca_serca) - k_serca_cyt * Ca_serca
  J_serca_sr = k_serca_sr * Ca_serca - k_sr_serca * Ca_NSR^2 * (SERCA_TOT - Ca_serca)
  J_up = J_cyt_serca - J_serca_sr
Component calcium_buffering
  values: LTRPN_tot = 70 uM, kltrpn_pos = 0.1 per uM per msec, kltrpn_neg = 0.06 per msec
  B_i = (1 + CaM_tot * Km_CaM / (Km_CaM + Ca_cyt)^2)^(-1)
  J_LTRPN = kltrpn_pos * Ca_cyt * (LTRPN_tot - LTRPN) - kltrpn_neg * LTRPN
Component differential_equations
  values: Ca_cyt = 0.1 uM, LTRPN = 11 uM, PLB_dephosph = 0.1 uM, Ca_serca = 5 uM
  d(Ca_cyt)/dtime = B_i * (INaCa * Acap * C_m / (2 * V_myo * F) - J_cyt_serca + J_leak + Ca_input - J_LTRPN)
  d(LTRPN)/dtime = kltrpn_pos * Ca_cyt * (LTRPN_tot - LTRPN) - kltrpn_neg * LTRPN
  d(PLB_dephosph)/dtime = kplb_pos * (PLB_tot - PLB_dephosph) - kplb_neg * (CaMKII_reg + PKA_reg)^2 * PLB_dephosph
  d(Ca_serca)/dtime = J_cyt_serca - J_serca_sr